Organism: Thermosipho melanesiensis (strain DSM 12029 / CIP 104789 / BI429)

Sub-pathway: glycine from L-serine
Step 1 of 1: Serine hydroxymethyltransferase, gene glyA (Tmel_0686), UniProt A6LKU9, EC 2.1.2.1
  (6R)-5,10-methylene-5,6,7,8-tetrahydrofolate + glycine + H2O = (6S)-5,6,7,8-tetrahydrofolate + L-serine [RHEA:15481]
  Cofactors: pyridoxal 5'-phosphate
  Location: Cytoplasm
  Function: Catalyzes the reversible interconversion of serine and glycine with tetrahydrofolate (THF) serving as the one-carbon carrier. This reaction serves as the major source of one-carbon groups required for the biosynthesis of purines, thymidylate, methionine, and other important biomolecules. Also exhibits THF-independent aldolase activity toward beta-hydroxyamino acids, producing glycine and aldehydes, via a retro-aldol mechanism.
  Evidence for the pathway: by sequence model

Pathway: glycine biosynthesis (amino-acid biosynthesis) in Thermosipho melanesiensis (strain DSM 12029 / CIP 104789 / BI429).
